Caption: Schematic representation of the mevalonate pathway in Schistosoma mansoni. 3-Hydroxy-3-methylglutaryl-coenzymeA (HMG-CoA), the product of HMG-CoA synthase, is converted to mevalonate by HMG-CoA reductase, the target of the cholesterol-reducing statins. A series of reactions converts mevalonate to dimethylallyl diphosphate (DMAPP), which is converted to its isomer, isopentenyl diphosphate (IPP). Condensations of one DMAPP and one IPP to produce geranyl diphosphate (GPP) and of IPP with GPP to form farnesyl diphosphate (FPP) are carried out by FPP synthase (FPPS) and are the targets of bisphosphonate therapies. Condensation of FPP and IPP leads to the production of geranylgeranyl diphosphate (GGPP) by GGPP synthase (GGPPS). FPP is used to synthesize various quinones, GGPP is used to synthesize dolichols, and both are essential in the posttranslational prenylation of a variety of proteins (e.g., the small GTPases Ras, Rab, and Rho) that are important for cell signaling and survival. Rhodoquinone plays a crucial role in the electron transport chain during cellular respiration in S. mansoni mitochondria. Conversion of FPP to squalene does not occur in S. mansoni, and therefore, there is no cholesterol synthesis.
Paper: Characterization of Potential Drug Targets Farnesyl Diphosphate Synthase and Geranylgeranyl Diphosphate Synthase in Schistosoma mansoni. Peter D. Ziniel, et al. Antimicrob Agents Chemother. 2013 Dec;57(12):5969-5976. PMC3837879, F1
Pathway figure: The mevalonate pathway in Schistosoma mansoni
